Organism: Streptococcus pneumoniae TIGR4
Source: RegPrecise 3
Regulator type: Transcription factor
Regulation mode: repressor
Size: 1 genes in 1 operons
Method: comparative genomics reconstruction; positions are relative to the first gene's start codon

Regulated operons:
- sgaG. Site: AACACAAACCTGTGTT at -94 (score 5.7). Genes: sgaG (SP_2031): Predicted L-ascorbate-6-phosphate lactonase (EC 3.1.1.-).

Regulon: SgaR regulon
Biological process: Ascorbate utilization
Effector: HPr, phosphocarrier protein; SgaB, ascorbate-specific PTS system EIIB component
Regulator family: BglG
Regulator locus tag: SP_2032
Regulog: SgaR - Streptococcaceae
